mevalonate kinase
Class: enzyme
Family: Lanosterol biosynthesis pathway
Genes: human MVK; mouse Mvk; rat Mvk

Ligands:
- Endogenous: dimethylallyl diphosphate (inhibitor, competitive; pKi 4.7; human; PMID 9392419)
- Endogenous: geranyl diphosphate (inhibitor, feedback inhibition; pIC50 5.3; rat; PMID 16524256)
- Endogenous: geranyl diphosphate (inhibitor, feedback inhibition; pKi 6.9; human; PMID 9392419)
- Endogenous: geranylgeranyl diphosphate (inhibitor, feedback inhibition, selective; pKi 7.2; human; PMID 9392419)
- Endogenous: isopentenyl diphosphate (inhibitor, feedback inhibition; pKi 4.8; human; PMID 9392419)
- Endogenous: trans,trans-farnesyl diphosphate (inhibitor, feedback inhibition; pKi 5.6; rat; PMID 2153681)
- Endogenous: trans,trans-farnesyl diphosphate (inhibitor, feedback inhibition; pKi 6.5; rat; PMID 14679225)
- Endogenous: trans,trans-farnesyl diphosphate (inhibitor, feedback inhibition, selective; pKi 7.0; human; PMID 9392419)
- Endogenous: trans,trans-farnesyl diphosphate (inhibitor, feedback inhibition; pKi 7.5; human; PMID 18302342)
- (RS)-5-diphosphomevalonate (inhibitor, feedback inhibition; pIC50 3.7; rat; PMID 16524256)
- dolichol phosphate (inhibitor, competitive; pKi 4.1; human; PMID 9392419)
- farnesol (inhibitor, competitive; pKi 4.1; human; PMID 9392419)
- farnesyl thiodiphosphate (inhibitor, inhibition; pKi 6.3; rat; PMID 14679225)
- farnesyl thiodiphosphate (inhibitor, inhibition; pKi 7.5; human; PMID 14679225)